EC 2.5.1.54: 3-deoxy-7-phosphoheptulonate synthase (BRENDA) (part 3 of 6)
Reaction: phosphoenolpyruvate + D-erythrose 4-phosphate + H2O = 3-deoxy-D-arabino-hept-2-ulosonate 7-phospate + phosphate

Stuart, F.; Hunter, I.S. Purification and characterisation of 3-deoxy-D-arabino-heptulosonate-7-phosphate synthase from Streptomyces rimosus (1993), Biochim. Biophys. Acta, 1161, 209-215.
Organisms: Streptomyces rimosus
Substrates and products: phosphoenolpyruvate + D-erythrose 4-phosphate + H2O -> 2-dehydro-3-deoxy-D-arabino-heptonate 7-phosphate + phosphate
Inhibitors (-): Trp (Trp-sensitive isozyme)
KM: 0.0026 mM for D-erythrose 4-phosphate (pH 7.0, 37°C); 0.0067 mM for phosphoenolpyruvate (pH 7.0, 37°C)
Specific activity: 7.8 µmol/min/mg (purified enzyme)
Subunits: dimer (2 * 59000, SDS-PAGE)
Molecular weight: 59000 Da (2 * 59000, SDS-PAGE); 120000 Da (gel filtration)
pH optimum: 7
Temperature optimum: 37 °C (assay at)
Purification: 2700fold

Rubin, J.L.; Jensen, R.A. Differentially regulated isoenzymes of 3-deoxy-D-arabino-heptulosonate-7-phosphate synthase from seedlings of Vigna radiata (1985), Plant Physiol., 79, 711-718.
Organisms: Vigna radiata
Protein: 2 differentially regulated isozymes: DS-Mn and DS-Co
Substrates and products: phosphoenolpyruvate + D-erythrose 4-phosphate + H2O -> 2-dehydro-3-deoxy-D-arabino-heptonate 7-phosphate + phosphate
Metals and ions: Co2+ (isoenzyme Ds-Co has an absolute requirement for divalent cations, Co2+ being best); Mn2+ (isoenzyme DS-Mn is activated 2.6fold by 0.4 mM Mn2+)
Activators (+): Chorismic acid (activates isozyme DS-Mn)
Inhibitors (-): 3,4-dihydroxycinnamate (isoenzyme DS-Co); D-erythrose 4-phosphate (isoenzyme DS-Mn: substrate inhibition above 0.5 mM); L-arogenate (isozyme DS-Mn, competitive against D-erythrose 4-phosphate, non-competitive against phosphoenolpyruvate); prephenate (isozyme DS-Mn, competitive against D-erythrose 4-phosphate, non-competitive against phosphoenolpyruvate); Trp (L-Trp, weak)
Specific activity: 0.008 µmol/min/mg (partially purified isoenzyme DS-Mn); 0.21 µmol/min/mg (partially purified isozyme DS-Co)
Source tissue: seedling
pH optimum: 7 (isoenzyme DS-Mn); 8.8 (isoenzyme DS-Co)
Purification: partial, isozyme DS-Co and isozyme DS-Mn

Flores, N.; Xiao, J.; Berry, A.; Bolivar, F.; Valle, F. Pathway engineering for the production of aromatic compouds in Escherichia coli (1996), Nat. Biotechnol., 14, 620-623.
Organisms: Escherichia coli
Natural substrates and products: phosphoenolpyruvate + D-erythrose 4-phosphate + H2O -> 2-dehydro-3-deoxy-D-arabino-heptonate 7-phosphate + phosphate (first enzyme of the aromatic amino acid biosynthesis)
Substrates and products: phosphoenolpyruvate + D-erythrose 4-phosphate + H2O -> 2-dehydro-3-deoxy-D-arabino-heptonate 7-phosphate + phosphate
Application: biotechnology (increased production of aromatic amino acids in E. coli mutants with modified phosphoenolpyruvate metabolism and enhanced transketolase activity); biotechnology (E. coli strains, overproducing the enzyme, excrete it to the medium, which can also be used as a bioindicator for enhanced carbon commitment into the pathway)

Schneider, T.R.; Hartmann, M.; Braus, G.H. Crystallization and preliminary X-ray analysis of 3-deoxy-D-arabino-heptulosonate-7-phosphate synthase (tyrosine inhibitable) from Saccharomyces cerevisiae (1999), Acta Crystallogr. Sect. D, 55, 1586-1588.
Organisms: Saccharomyces cerevisiae, Saccharomyces cerevisiae RH1326
Protein: ARO4-encoded isozyme is a tyrosine-sensitive isozyme [Saccharomyces cerevisiae]
Substrates and products: phosphoenolpyruvate + D-erythrose 4-phosphate + H2O -> 2-dehydro-3-deoxy-D-arabino-heptonate 7-phosphate + phosphate [Saccharomyces cerevisiae, Saccharomyces cerevisiae RH1326]
Crystal structure: Tyr-sensitive isozyme, hanging drop vapour diffusion method, protein solution in 1:1 mixture with precipitant, 0.004 ml, + 1 ml precipitant solution: 1. 50 mM KH2PO4, 20% polyethylene glycol 8000 w/v or 2. 0.1 M Tris, pH 9.0, 10 mM NiCl2, 20% polyethylene glycol monomethylester 2000 w/v, room temperature for 3 days, X-ray diffraction structure analysis, usage of cryoprotectant glycerol for investigations [Saccharomyces cerevisiae]
Purification: Tyr-sensitive isozyme [Saccharomyces cerevisiae]

Sharma, R.; Jain, M.; Bhatnagar, R.K.; Bhalla-Sarin, N. Differential expression of DAHP synthase and chorismate mutase in various organs of Brassica juncea and the effect of external factors on enzyme activity (1999), Physiol. Plant., 105, 739-745.
Organisms: Brassica juncea
Natural substrates and products: phosphoenolpyruvate + D-erythrose 4-phosphate + H2O -> 2-dehydro-3-deoxy-D-arabino-heptonate 7-phosphate + phosphate (effect of external factors on regulation); phosphoenolpyruvate + D-erythrose 4-phosphate + H2O -> 2-dehydro-3-deoxy-D-arabino-heptonate 7-phosphate + phosphate (one of the key regulator enzymes of the shikimic acid pathway)
Substrates and products: phosphoenolpyruvate + D-erythrose 4-phosphate + H2O -> 2-dehydro-3-deoxy-D-arabino-heptonate 7-phosphate + phosphate
Source tissue: differential expression of the enzyme in various vegetative and reproductive organs

Wagner, T.; Shumilin, I.A.; Bauerle, R.; Kretsinger, R.H. Structure of 3-deoxy-D-arabino-heptulosonate-7-phosphate synthase from Escherichia coli: Comparison of the Mn2+*2-phosphoglycolate and the Pb2+*2-phosphoenolpyruvate complexes and Implications for catalysis (2000), J. Mol. Biol., 301, 389-399.
Organisms: Escherichia coli
Protein: aroG (P0AB91) (Phe-sensitive isozyme)
Substrates and products: phosphoenolpyruvate + D-erythrose 4-phosphate + H2O -> 2-dehydro-3-deoxy-D-arabino-heptonate 7-phosphate + phosphate
Subunits: More active site structure; More subunit structure
Crystal structure: Phe-sensitive isozyme, enzyme-Mn2+-2-phosphoglycolate-complexes, hanging drop vapour diffusion method, room temperature, all solutions, except the MnSO4 and the enzyme solution, are treated with Chelex-100 to remove metals, 0.2 mM enzyme subunit solution: 0.37 MnSO4, 4.2 mM 2-phosphoglycolate, 0.1 M Li2SO4, 12% PEG 100 w/v, 20% ethanol v/v, 50 mM 1,3-bis[tris(hydroxy-methyl)methylamino]propane buffer, pH 8.7, reservoir solution: 19% PEG 1000, 0.1 M Li2SO4, 20% ethanol v/v, 50 mM 1,3-bis[tris(hydroxy-methyl)methylamino]propane buffer, X-ray diffraction structure determination and analysis

Howe, D.L.; Duewel, H.S.; Woodard, R.W. Histidine 268 in 3-deoxy-D-arabino-heptulosonic acid 7-phosphate synthase plays the same role as histidine 202 in 3-deoxy-D-manno-octulosonic acid 8-phosphate synthase (2000), J. Biol. Chem., 275, 40258-40265.
Organisms: Escherichia coli
Protein: phenylalanine-sensitive isozyme
Reaction and mechanism: phosphoenolpyruvate + D-erythrose 4-phosphate + H2O = 3-deoxy-D-arabino-hept-2-ulosonate 7-phosphate + phosphate (His268 is located in the active site)
Substrates and products: phosphoenolpyruvate + D-erythrose 4-phosphate + H2O => 2-dehydro-3-deoxy-D-arabino-heptonate 7-phosphate + phosphate
Inhibitors (-): diethyl dicarbonate (Phe-sensitive isozyme, pH-dependent, phosphoenolpyruvate protects wild-type and mutants H64G, H207G, H304G)
KM: 0.009 mM for phosphoenolpyruvate (Phe-sensitive isozyme, pH 6.8, 25°C); 0.086 mM for D-erythrose 4-phosphate (Phe-sensitive isozyme, pH 6.8, 25°C)
kcat: 32 s-1 for phosphoenolpyruvate (Phe-sensitive isozyme, pH 6.8, 25°C); 32 s-1 for D-erythrose 4-phosphate (Phe-sensitive isozyme, pH 6.8, 25°C)
Variants: C61G (site-directed mutagenesis, highly reduced activity, highly increased Km for phosphoenolpyruvate, higher pH-optimum than the wild-type); H172G (site-directed mutagenesis, inactive); H207G (site-directed mutagenesis, reduced activity, increased Km values for the substrates, reduced kcat); H268G (site-directed mutagenesis, inactive); H304G (site-directed mutagenesis, reduced activity, increased Km values for the substrates, increased kcat); H64G (site-directed mutagenesis, reduced activity, increased Km values for the substrates, increased kcat)
pH optimum: 6.8 (wild-type Phe-sensitive isozyme); 8 (above, Phe-sensitive iaozyme mutant C61G)
Temperature optimum: 25 °C (assay at)
Cloning: Phe-sensitive isozyme, wild-type and mutants, expression in Escherichia coli strain BL21(DE3)
Purification: Phe-sensitive isozyme, recombinant wild-type from overexpressing strain and recombinant mutants

Jain, M.; Bhalla-Sarin, N. Effect of glyphosate on the activity of DAHP synthase isozymes in callus cultures of groundnut (Arachis hypogaea L.) selected in vitro (2000), Indian J. Biochem. Biophys., 37, 235-240.
Organisms: Arachis hypogaea
Protein: 2 isozymes: DS-Co and DS-Mn; cv. JL-24
Substrates and products: phosphoenolpyruvate + D-erythrose 4-phosphate + H2O -> 2-dehydro-3-deoxy-D-arabino-heptonate 7-phosphate + phosphate
Metals and ions: Co2+ (isozyme DS-Co); Mn2+ (isozyme DS-Mn)
Activators (+): Tyr (2.3fold activation of isozyme DS-Mn)
Inhibitors (-): EDTA; N-[Phosphomonomethyl]glycine (i.e. glyphosate; inhibition of isozyme DS-Co in vitro and in vivo, isozyme DS-Mn is only slightly inhibited in vitro); Phe (no inhibition); Trp (isozyme DS-Mn); Tyr (no inhibition)
Specific activity: 0.11 µmol/min/mg (partially purified isozyme DS-Mn, with Mn2+); 0.14 µmol/min/mg (partially purified isozyme DS-Co, with Co2+)
Source tissue: callus; leaf
pH optimum: 7.4 (assay at)
Temperature optimum: 37 °C (assay at)
Purification: partially, isozymes DS-Co and DS-Mn
Application: agriculture (isozyme DS-Co is a possible target for the herbicide glyphosate, i.e. N-[phosphomonomethyl]glycine)

Kim, K.J. Regulation of 3-deoxy-D-arabinoheptulosonate-7-phosphate (DAHP) synthase of Bacillus sp. B-6 producing phenazine-1-carboxylic acid (2001), J. Biochem. Mol. Biol., 34, 299-304.
Organisms: Bacillus sp. (in: Bacteria), Bacillus sp. (in: Bacteria) B-6
Natural substrates and products: phosphoenolpyruvate + D-erythrose 4-phosphate + H2O -> 2-dehydro-3-deoxy-D-arabino-heptonate 7-phosphate + phosphate (first enzyme of aromatic amino acids, folic acid and phenazine 1-carboxylic acid biosynthesis pathways) [Bacillus sp. (in: Bacteria), Bacillus sp. (in: Bacteria) B-6]
Substrates and products: phosphoenolpyruvate + D-erythrose 4-phosphate + H2O -> 2-dehydro-3-deoxy-D-arabino-heptonate 7-phosphate + phosphate [Bacillus sp. (in: Bacteria), Bacillus sp. (in: Bacteria) B-6]
Inhibitors (-): chorismate (50% at 0.12 mM; feedback inhibition, noncompetitive against D-erythrose 4-phosphate and phosphoenolpyruvate) [Bacillus sp. (in: Bacteria)]; no inhibition by aromatic amino acids, folic acid, phenazine 1-carboxylic acid, anthranilic acid, shikimic acid, p-aminobenzoic acid and 3-hydroxyanthranilic acid [Bacillus sp. (in: Bacteria)]; prephenate (50% at 0.02 mM; feedback inhibition, noncompetitive against D-erythrose 4-phosphate and phosphoenolpyruvate) [Bacillus sp. (in: Bacteria)]
pH optimum: 7 (assay at) [Bacillus sp. (in: Bacteria)]
Temperature optimum: 30 °C (assay at) [Bacillus sp. (in: Bacteria)]

Jossek, R.; Bongaerts, J.; Sprenger, G.A. Characterization of a new feedback-resistant 3-deoxy-D-arabino-heptulosonate 7-phosphate synthase AroF of Escherichia coli (2001), FEMS Microbiol. Lett., 202, 145-148.
Organisms: Escherichia coli, Escherichia coli W3110 / ATCC 27325
Protein: K12; tyrosine-sensitive isozyme [Escherichia coli]
Substrates and products: phosphoenolpyruvate + D-erythrose 4-phosphate + H2O -> 2-dehydro-3-deoxy-D-arabino-heptonate 7-phosphate + phosphate [Escherichia coli, Escherichia coli W3110 / ATCC 27325]
Inhibitors (-): Tyr (wild-type isozyme, mutant N8K and N-terminal deletion mutant are not inhibited, N-terminus is structurally involved in the sensitivity for feedback inhibition) [Escherichia coli]
Specific activity: 30-40 µmol/min/mg (purified Tyr-sensitive isozyme, wild-type and mutant N8K) [Escherichia coli]
Variants: deletion mutant of Tr-sensitive isozyme, gene aroF, lacking the first 7 amino acid residues of the N-terminus, mutant is insensitive against inhibition by tyrosine [Escherichia coli]; N8K (similar activity and substrate affinities like the wild-type, but insensitive against inhibition by tyrosine, decreased thermostability) [Escherichia coli]
Molecular weight: 71000 Da (Tyr-sensitive isozyme, mutant N8K, gel filtration) [Escherichia coli]; 75000 Da (Tyr-sensitive isozyme, wild-type, gel filtration) [Escherichia coli]
Temperature optimum: 30 °C (assay at) [Escherichia coli]
Thermal stability: 37 °C (Tyr-sensitive isozyme, wild-type: 50% loss of activity in 80 min in presence of phosphoenolpyruvate, mutant N8K: 50% loss of activity in 20 min in presence of phosphoenolpyruvate) [Escherichia coli]
Cloning: gene aroF, Tyr-sensitive isozyme, expression of wild-type and mutants in strain AB3257 [Escherichia coli]
Purification: Tyr-sensitive isozyme, wild-type and mutants from strain AB3257 [Escherichia coli]

Lin, L.L.; Liao, H.F.; Chien, H.R.; Hsu, W.H. Identification of essential cysteine residues in 3-deoxy-D-arabino-heptulosonate-7-phosphate synthase from Corynebacterium glutamicum (2001), Curr. Microbiol., 42, 426-431.
Organisms: Corynebacterium glutamicum
Reaction and mechanism: phosphoenolpyruvate + D-erythrose 4-phosphate + H2O = 3-deoxy-D-arabino-hept-2-ulosonate 7-phosphate + phosphate (Cys67 and Cys145 are important for the catalytic reaction)
Substrates and products: phosphoenolpyruvate + D-erythrose 4-phosphate + H2O -> 2-dehydro-3-deoxy-D-arabino-heptonate 7-phosphate + phosphate
Metals and ions: Co2+ (stimulates); Co2+ (wild-type and mutants, best activator); Ni2+ (highly activating); Ni2+ (wild-type and mutants)
Inhibitors (-): Mg2+ (no inhibition of mutant C67L; wild-type and mutants); Zn2+ (no inhibition of mutant C67L; wild-type and mutants)
KM: mutants; 0.0043 mM for phosphoenolpyruvate (recombinant wild-type, 30°C, pH 6.5)
kcat: mutants; 0.0035 s-1 for phosphoenolpyruvate (recombinant wild-type, 30°C, pH 6.5)
Specific activity: mutants, influence of aromatic amino acids on activity; 139.3 µmol/min/mg (recombinant wild-type)
Variants: C145S (site-directed mutagenesis, 16% remaining activity compared to the wild-type, 4.6fold increased Km, 1.6fold decreased kcat, and 13.6fold decreased kcat/Km for phosphoenolpyruvate); C334S (site-directed mutagenesis, unaltered properties); C67L (site-directed mutagenesis, highly reduced activity, insensitive to inhibition by divalent metal ions); C67S (site-directed mutagenesis, inactive)
pH optimum: 6.5 (wild-type and mutants)
pH range: 1.5-8.5 (wild-type and mutants)
Temperature optimum: 30 °C (wild-type and mutants)
Temperature range: 25-50 °C (wild-type and mutants)
Cloning: overexpression of His-tagged wild-type and mutants in Escherichia coli
Purification: recombinant His-tagged wild-type and mutants from Escherichia coli

Liao, H.F.; Lin, L.L.; Chien, H.R.; Hsu, W.H. Serine 187 is a crucial residue for allosteric regulation of Corynebacterium glutamicum 3-deoxy-D-arabino-heptulosonate-7-phosphate synthase (2001), FEMS Microbiol. Lett., 194, 59-64.
Organisms: Corynebacterium glutamicum
Protein: Tyr-sensitive isozyme
Substrates and products: phosphoenolpyruvate + D-erythrose 4-phosphate + H2O -> 2-dehydro-3-deoxy-D-arabino-heptonate 7-phosphate + phosphate
Activators (+): Phe (slightly activating, mutants S187Y, S187F, S187C); Tyr (mutants S187Y, S187F, S187C)
Inhibitors (-): Phe (slight inhibition of the wild-type, activation of mutants); Tyr (feedback inhibition; noncompetitive with respect to D-erythrose 4-phosphate, competitive with respect to phosphoenolpyruvate; Tyr-sensitive isozyme; wild-type and mutant S187A)
KM: mutants; 0.0032 mM for phosphoenolpyruvate (wild-type, pH 7.9, 30°C); 0.018 mM for D-erythrose 4-phosphate (wild-type, pH 7.9, 30°C)
Specific activity: mutants, influence of aromatic amino acids on activity; 160 µmol/min/mg (wild-type)
Variants: S187A (site-directed mutagenesis, slightly reduced activity); S187C (site-directed mutagenesis, reduced activity, activation by tyrosine and phenylalanine instead of inhibition like the wild-type); S187F (site-directed mutagenesis, highly reduced activity, activation by tyrosine and phenylalanine instead of inhibition like the wild-type); S187Y (site-directed mutagenesis, highly reduced activity, activation by tyrosine and phenylalanine instead of inhibition like the wild-type)
Cloning: overexpression of His-tagged wild-type and mutants in Escherichia coli
Purification: recombinant His-tagged wild-type and mutants from Escherichia coli

Gosset, G.; Bonner, C.A.; Jensen, R.A. Microbial origin of plant-type 2-keto-3-deoxy-D-arabino-heptulosonate 7-phosphate synthases, exemplified by the chorismate- and tryptophan-regulated enzyme from Xanthomonas campestris (2001), J. Bacteriol., 183, 4061-4070.
Organisms: Xanthomonas campestris
Protein: strain ATCC 33436; 2 classes of enzymes: class AroAI and AroAII
Natural substrates and products: phosphoenolpyruvate + D-erythrose 4-phosphate + H2O -> 2-dehydro-3-deoxy-D-arabino-heptonate 7-phosphate + phosphate
Activators (+): not hysteretically activated by dithiols, e.g. DTT
Inhibitors (-): chorismate (main allosteric feedback inhibitor and regulator for enzyme of class AroAII); EDTA (strong, reversible by dialysis); Trp (minor feedback inhibitor)
Specific activity: 0.8 µmol/min/mg (recombinant clone M1 in Escherichia coli strain BL21(DE3)); 2.4 µmol/min/mg (partially purified native enzyme); 3.11 µmol/min/mg (recombinant clone M2 in Escherichia coli strain BL21(DE3))
pH optimum: 8.2-8.5 (native enzyme)
Temperature optimum: 52 °C
Cloning: 2 clones M1 and M2, expression in Escherichia coli strain BL21(DE3) and strain AB3248, which is defective in all endogenous isozyme forms, functional complementation of the mutant
Purification: partial, 19fold, recombinant from Escherichia coli
Names used: 2 distinct homology classes: AroAI and AroAII, both being found in bacteria and higher plant chloroplasts, AroAII can be devided into 4 subgroups, phylogenetic evolution

Parker, E.J.; Bulloch, E.M.M.; Jameson, G.B.; Abell, C. Substrate deactivation of phenylalanine-sensitive 3-deoxy-D-arabino-heptulosonate 7-phosphate synthase by erythrose 4-phosphate (2001), Biochemistry, 40, 14821-14828.
Organisms: Escherichia coli
Protein: aroG (P0AB91) (phenylalanine-sensitive isozyme)
Reaction and mechanism: phosphoenolpyruvate + D-erythrose 4-phosphate + H2O = 3-deoxy-D-arabino-hept-2-ulosonate 7-phosphate + phosphate (sequential mechanism); phosphoenolpyruvate + D-erythrose 4-phosphate + H2O = 3-deoxy-D-arabino-hept-2-ulosonate 7-phosphate + phosphate (first substrate is phosphoenolpyruvate); phosphoenolpyruvate + D-erythrose 4-phosphate + H2O = 3-deoxy-D-arabino-hept-2-ulosonate 7-phosphate + phosphate (Lys186 is involved in hydrogen bonding with phosphoenolpyruvate)
Natural substrates and products: phosphoenolpyruvate + D-erythrose 4-phosphate + H2O -> 2-dehydro-3-deoxy-D-arabino-heptonate 7-phosphate + phosphate (first enzyme in the shikimic pathway leading to biosynthesis of aromatic amino acids)
Substrates and products: phosphoenolpyruvate + D-erythrose 4-phosphate + H2O => 2-dehydro-3-deoxy-D-arabino-heptonate 7-phosphate + phosphate (binds 1 molecule D-erythrose 4-phosphate per subunit)
Inhibitors (-): D-erythrose 4-phosphate (Phe-sensitive isozyme: in absence of phosphoenolpyruvate the enzyme is inhibited via formation of a covalent binding to Lys186 via a slow Schiff base reaction, mechanism); Phe (Phe-sensitive isozyme)
KM: 2 mM for phosphoenolpyruvate (Phe-sensitive isozyme, pH 6.8, 25°C); 21 mM for phosphoenolpyruvate (Phe-sensitive isozyme, pH 6.8, 25°C); 21 mM for phosphoenolpyruvate (sensitive to metal ion)
kcat: 71 s-1 for phosphoenolpyruvate (Phe-sensitive isozyme, pH 6.8, 25°C); 71 s-1 for D-erythrose 4-phosphate (Phe-sensitive isozyme, pH 6.8, 25°C)
Specific activity: metal ions are removed form the buffer solution via Chelex 100
Subunits: x * 38009-38014, Phe-sensitive isozyme, electron mass spectroscopy and amino acid sequence determination
pH optimum: 6.8 (assay at)
Temperature optimum: 25 °C (assay at)

Entus, R.; Poling, M.; Herrmann, K.M. Redox regulation of Arabidopsis 3-deoxy-D-arabino-heptulosonate 7-phosphate synthase (2002), Plant Physiol., 129, 1866-1871.
Organisms: Arabidopsis thaliana
Natural substrates and products: phosphoenolpyruvate + D-erythrose 4-phosphate + H2O -> 2-dehydro-3-deoxy-D-arabino-heptonate 7-phosphate + phosphate (first enzyme in the shikimic pathway leading to biosynthesis of aromatic amino acids); phosphoenolpyruvate + D-erythrose 4-phosphate + H2O -> 2-dehydro-3-deoxy-D-arabino-heptonate 7-phosphate + phosphate (regulatory role of thioredoxin of photosystem I on the chloroplastic enzyme)
Substrates and products: phosphoenolpyruvate + D-erythrose 4-phosphate + H2O -> 2-dehydro-3-deoxy-D-arabino-heptonate 7-phosphate + phosphate
Metals and ions: Mg2+ (stimulating, can partly substitute for Mn2+); Mn2+ (absolutely required, can partly be substituted by Mg2+, but not by Ca2+, Fe2+, and Co2+); Mn2+ (isozyme DS-Mn)
Activators (+): dithiothreitol (can partially substitute thioredoxin as activating agent); reduced thioredoxin (required for activity, can be partially substituted by dithiothreitol)
Inhibitors (-): iodoacetamide (alkylation, abolishes the dependence on reducing agents)
Localisation: chloroplast (chloroplastidic isoenzyme DS-Mn)
pH optimum: 8.6 (assay at)
Temperature optimum: 37 °C (assay at)
Thermal stability: 25 °C (t1/2: 5 h in absence of DTT)
Stability: DTT stabilizes the active protein, no influence on the alkylated enzyme
Cloning: expression of mature chloroplastic form, without signal sequence, in Escherichia coli
Purification: recombinant from Escherichia coli, mature chloroplastic form, purified to homogeneity

Webby, C.J.; Lott, J.S.; Baker, H.M.; Baker, E.N.; Parker, E.J. Crystallization and preliminary X-ray crystallographic analysis of 3-deoxy-D-arabino-heptulosonate-7-phosphate synthase from Mycobacterium tuberculosis (2005), Acta Crystallogr. Sect. F, F61, 403-406.
Organisms: Mycobacterium tuberculosis
Protein: recombinant protein, coexpression with Escherichia coli chaperonins GroEL and GroES in Escherichia coli
Crystal structure: recombinant protein, after coexpression with Escherichia coli chaperonins GroEL and GroES in Escherichia coli, crystallized as native and selenomethionine-substituted proten
Names used: DAH7P synthase

Webby, C.J.; Patchett, M.L.; Parker, E.J. Characterization of a recombinant type II 3-deoxy-D-arabino-heptulosonate-7-phosphate synthase from Helicobacter pylori (2005), Biochem. J., 390, 223-230.
Organisms: Helicobacter pylori
Reaction and mechanism: phosphoenolpyruvate + D-erythrose 4-phosphate + H2O = 3-deoxy-D-arabino-hept-2-ulosonate 7-phosphate + phosphate (ordered sequential mechanism)
Substrates and products: reaction involves interaction of si face of phosphoenolpyruvate with re face of eryxthrose 4-phosphate; phosphoenolpyruvate + 2-deoxy-D-ribose 5-phosphate + H2O -> 3,5-dideoxy-D-gluco-octulosonate 8-phosphate + 3,5-dideoxy-D-manno-octulosonate 8-phosphate + phosphate; phosphoenolpyruvate + D-erythrose 4-phosphate + H2O -> 3-deoxy-D-arabino-hept-2-ulosonate 7-phosphate + phosphate; phosphoenolpyruvate + D-ribose 5-phosphate + H2O -> 3-deoxy-D-altro-octulosonate 8-phosphate + phosphate
Metals and ions: reactivation of EDTA-treated enzyme by divalent metyl ions, in decreasing order: Co2+, Mn2+, Ca2+, Mg2+, Cu2+, Zn2+
Inhibitors (-): 3-deoxy-D-erythro-hept-2-ulosonate 7-phosphate; EDTA (inactivation, reactivation by divalent metyl ions, in decreasing order: Co2+, Mn2+, Ca2+, Mg2+, Cu2+, Zn2+); not inhibitory: phenylalanine, tyrosine, tryptophan, chorismate
Ki: 0.27 mM for 3-deoxy-D-erythro-hept-2-ulosonate 7-phosphate (pH 7.5, 30°C, cosubstrate phosphoenolpyruvate); 1.5 mM for 3-deoxy-D-erythro-hept-2-ulosonate 7-phosphate (pH 7.5, 30°C, cosubstrate erythrose 4-phosphate)
KM: 0.003 mM for phosphoenolpyruvate (pH 7.5, 30°C); 0.006 mM for D-erythrose 4-phosphate (pH 7.5, 30°C)
kcat: 3.3 s-1 for phosphoenolpyruvate (pH 7.5, 30°C)
Subunits: dimer (x * 51000, SDS-PAGE)
Molecular weight: 51000 Da (x * 51000, SDS-PAGE); 100000 Da (gel fitlration)
Stability: -70°C, presence of 1 mM dithiothreitol, stable; 4°C, presence of 1 mM dithiothreitol, stabel for at least 24 h
Renaturation: reactivation of EDTA-treated enzyme by divalent metyl ions, in decreasing order: Co2+, Mn2+, Ca2+, Mg2+, Cu2+, Zn2+

Wu, J.; Sheflyan, G.Y.; Woodard, R.W. Bacillus subtilis 3-deoxy-D-arabino-heptulosonate 7-phosphate synthase revisited: resolution of two long-standing enigmas (2005), Biochem. J., 390, 583-590.
Organisms: Bacillus subtilis
Protein: Marburg strain and strain 168, bifunctional enzyme with chorismate mutase activity in addition to enzymic activity
Substrates and products: phosphoenolpyruvate + D-erythrose 4-phosphate + H2O -> 3-deoxy-D-erythro-hept-2-ulosonate 7-phosphate + phosphate
Metals and ions: Iron; Zn2+
Inhibitors (-): chorismate (1 mM, 3% residual activity); dipicolinic acid (inactivation, reactivation by divalent cations); L-phenylalanine (1 mM, 3% residual activity); L-tryptophan (1 mM, 3% residual activity); L-tyrosine (1 mM, 3% residual activity); no inhibitory: EDTA; prephenate (1 mM, 3% residual activity); shikimate (1 mM, 3% residual activity)
KM: 0.139 mM for phosphoenolpyruvate (pH 7.5, 37°C); 1.76 mM for D-erythrose 4-phosphate (pH 7.5, 37°C)
kcat: 4.6 s-1 for phosphoenolpyruvate (pH 7.5, 37°C)
Subunits: tetramer (4 * 4000, SDS-PAGE)
Molecular weight: 156000 Da (gel filtration)
pH optimum: 9
pH range: 8.5-9.5 (more than 85% of maximum activity)
Renaturation: reactivation of dipicolinic acid-inactivated enzyme by divalent cations

Shumilin, I.A.; Bauerle, R.; Kretsinger, R.H. The high-resolution structure of 3-deoxy-D-arabino-heptulosonate-7-phosphate synthase reveals a twist in the plane of bound phosphoenolpyruvate (2003), Biochemistry, 42, 3766-3776.
Organisms: Escherichia coli
Protein: aroG (P0AB91)
Variants: E24Q (unlike tetrameric enzyme, mutant is dimeric in solution)
Subunits: dimer (mutant E24Q, crystallization data); tetramer (wild-type, crystallization data)
Crystal structure: native and selenomethionine-substituted protein, in complex with phosphoenolpyruvate and Mn2+, mutant E24Q in complex with phosphoenolpyruvate and Mn2+

Schofield, L.R.; Anderson, B.F.; Patchett, M.L.; Norris, G.E.; Jameson, G.B.; Parker, E.J. Substrate ambiguity and crystal structure of Pyrococcus furiosus 3-deoxy-D-arabino-heptulosonate-7-phosphate synthase: an ancestral 3-deoxyald-2-ulosonate-phosphate synthase? (2005), Biochemistry, 44, 11950-11962.
Organisms: Pyrococcus furiosus
Protein: PF1690 (Q8U0A9)
Substrates and products: no substrate: D-glyceraldehyde 3-phosphate, D-glucose 6-phosphate; phosphoenolpyruvate + 2-deoxy-D-erythrose 4-phosphate + H2O -> 3-deoxy-D-arabino-hept-2-ulosonate 7-phosphate + phosphate; phosphoenolpyruvate + 2-deoxy-D-ribose 5-phosphate + H2O -> 3,5-dideoxy-D-gluco-octulosonate 8-phosphate + 3,5-dideoxy-D-manno-octulosonate 8-phosphate + phosphate; phosphoenolpyruvate + D-arabinose 5-phosphate -> 3-deoxy-D-manno-octulosonate 8-phosphate + phosphate; phosphoenolpyruvate + D-erythrose 4-phosphate + H2O -> 3-deoxy-D-arabino-hept-2-ulosonate 7-phosphate + phosphate; phosphoenolpyruvate + D-ribose 5-phosphate + H2O -> 3-deoxy-D-altro-octulosonate 8-phosphate + phosphate
Inhibitors (-): not inhibitory: phenylalanine, tyrosine, tryptophane
KM: 0.006 mM for 2-deoxy-D-erythrose 4-phosphate (pH 6.8, 60°C); 0.009 mM for D-erythrose 4-phosphate (pH 6.8, 60°C); 0.033 mM for phosphoenolpyruvate (pH 6.8, 60°C, cosubstrate 2-deoxy-D-erythrose 4-phosphate); 0.035 mM for phosphoenolpyruvate (pH 6.8, 60°C, cosubstrate 2-deoxy-D-ribose 5-phosphate); 0.036 mM for phosphoenolpyruvate (pH 6.8, 60°C, cosubstrate D-ribose 5-phosphate); 0.062 mM for phosphoenolpyruvate (pH 6.8, 60°C, cosubstrate D-arabinose 5-phosphate); 0.093 mM for phosphoenolpyruvate (pH 6.8, 60°C, cosubstrate D-erythrose 4-phosphate); 1.58 mM for D-ribose 5-phosphate (pH 6.8, 60°C); 2.5 mM for 2-deoxy-D-ribose 5-phosphate (pH 6.8, 60°C); 2.7 mM for D-arabinose 5-phosphate (pH 6.8, 60°C)
kcat: 1.12 s-1 for phosphoenolpyruvate (pH 6.8, 60°C, cosubstrate D-arabinose 5-phosphate); 1.4 s-1 for phosphoenolpyruvate (pH 6.8, 60°C, cosubstrate D-erythrose 4-phosphate); 1.7 s-1 for phosphoenolpyruvate (pH 6.8, 60°C, cosubstrate 2-deoxy-D-ribose 5-phosphate); 2.5 s-1 for phosphoenolpyruvate (pH 6.8, 60°C, cosubstrate D-ribose 5-phosphate); 3 s-1 for phosphoenolpyruvate (pH 6.8, 60°C, cosubstrate 2-deoxy-D-erythrose 4-phosphate)
Crystal structure: recombinant enzyme, in complex with phosphoenolpyruvate

Furdui, C.M.; Sau, A.K.; Yaniv, O.; Belakhov, V.; Woodard, R.W.; Baasov, T.; Anderson, K.S. The use of (E)- and (Z)-phosphoenol-3-fluoropyruvate as mechanistic probes reveals significant differences between the active sites of KDO8P and DAHP synthases (2005), Biochemistry, 44, 7326-7335.
Organisms: Escherichia coli
Substrates and products: phosphoenol-3-fluoropyruvate + D-erythrose 4-phosphate + H2O -> 3-deoxy-D-erythro-hept-2-ulosonate 7-phosphate + phosphate (enzyme does not discriminate between (E) and (Z)-form of phosphoenol-3-fluoropyruvate); phosphoenolpyruvate + D-erythrose 4-phosphate + H2O -> 3-deoxy-D-arabino-hept-2-ulosonate 7-phosphate + phosphate
KM: 0.009 mM for phosphoenolpyruvate (pH 7.5)
kcat: 32 s-1 for phosphoenolpyruvate (pH 7.5)

Hu, C.; Jiang, P.; Xu, J.; Wu, Y.; Huang, W. Mutation analysis of the feedback inhibition site of phenylalanine-sensitive 3-deoxy-D-arabino-heptulosonate 7-phosphate synthase of Escherichia coli (2003), J. Basic Microbiol., 43, 399-406.
Organisms: Escherichia coli
Protein: isoform AroG
Substrates and products: phosphoenolpyruvate + D-erythrose 4-phosphate + H2O -> 3-deoxy-D-arabino-hept-2-ulosonate 7-phosphate + phosphate
Inhibitors (-): phenylalanine (1 Mn, wild-type 8.2% residual activity)
Specific activity: 0.29 µmol/min/mg (N-terminal deletion mutant, 37°C, pH 6.4); 0.81 µmol/min/mg (mutant W215A, 37°C, pH 6.4); 0.92 µmol/min/mg (mutant I10A, 37°C, pH 6.4); 1.97 µmol/min/mg (mutant N5K, 37°C, pH 6.4); 2.37 µmol/min/mg (mutant V221A, 37°C, pH 6.4); 2.7 µmol/min/mg (wild-type, 37°C, pH 6.4); 2.81 µmol/min/mg (mutant L179A, 37°C, pH 6.4); 2.81 µmol/min/mg (mutant P150L, 37°C, pH 6.4); 3.07 µmol/min/mg (mutant F144A, 37°C, pH 6.4); 3.25 µmol/min/mg (mutant F209A, 37°C, pH 6.4); 3.6 µmol/min/mg (mutant L175Q, 37°C, pH 6.4); 4.25 µmol/min/mg (mutant L175A, 37°C, pH 6.4); 4.46 µmol/min/mg (mutant L175D, 37°C, pH 6.4)
Variants: F144A (inhibition by phenylalanine, 30% residual activity); F209A (inhibition by phenylalanine, 79% residual activity); I10A (inhibition by phenylalanine, 95% residual activity); L175A (inhibition by phenylalanine, 18% residual activity); L175D (inhibition by phenylalanine, 83% residual activity); L175Q (inhibition by phenylalanine, 44% residual activity); L179A (inhibition by phenylalanine, 82% residual activity); N-terminal deletion mutant, no inhibition by phenylalanine; N5K (inhibition by phenylalanine, 33% residual activity); P150L (inhibition by phenylalanine, no inhibition by phenylalanine); V221A (inhibition by phenylalanine, 95% residual activity); W215A (inhibition by phenylalanine, 58% residual activity)

Xu, J.; Hu, C.; Shen, S.; Wang, W.; Jiang, P.; Huang, W. Requirement of the N-terminus for dimer formation of phenylalanine-sensitive 3-deoxy-D-arabino-heptulosonate synthase AroG of Escherichia coli (2004), J. Basic Microbiol., 44, 400-406.
Organisms: Escherichia coli
Protein: isoform AroG
Substrates and products: phosphoenolpyruvate + D-erythrose 4-phosphate + H2O -> 3-deoxy-D-arabino-hept-2-ulosonate 7-phosphate + phosphate
KM: 0.028 mM for phosphoenolpyruvate (mutant N5K, 25°C, pH 6.4); 0.031 mM for phosphoenolpyruvate (mutant I10A, 25°C, pH 6.4); 0.035 mM for phosphoenolpyruvate (wild-type, 25°C, pH 6.4); 0.25 mM for D-erythrose 4-phosphate (wild-type, 25°C, pH 6.4); 0.278 mM for D-erythrose 4-phosphate (mutant I10A, 25°C, pH 6.4); 0.392 mM for D-erythrose 4-phosphate (mutant N5K, 25°C, pH 6.4); 12.25 mM for phosphoenolpyruvate (N-terminal deletion mutant, 25°C, pH 6.4); 52.36 mM for D-erythrose 4-phosphate (N-terminal deletion mutant, 25°C, pH 6.4)
kcat: 4.2 s-1 for phosphoenolpyruvate (N-terminal deletion mutant, 25°C, pH 6.4); 56.7 s-1 for phosphoenolpyruvate (mutant N5K, 25°C, pH 6.4); 58.2 s-1 for phosphoenolpyruvate (mutant I10A, 25°C, pH 6.4); 62.3 s-1 for phosphoenolpyruvate (wild-type, 25°C, pH 6.4)
Variants: DELTA1-15 (N-terminal deletion of amino acids 1-15, no formation of dimeric form); I10A (kinetic parameter similar to wild-type, part of enzyme is monomer instead of dimer); N5K (kinetic parameter similar to wild-type)
Subunits: dimer (wild-type, SDS-PAGE)
Stability: 37°C, 65 min, 50% residual activity
Names used: AroG